# RPE
Organism: Homo sapiens

Complexes listed under this subunit:
RPE x2 [PDB; PDB:3ovp, PDB:3qc3, PDB:3ovq, PDB:3ovr]